Category: class a rhodopsin peptide proteinase activated
Organism: Homo sapiens
Source: GPCRdb, functional category of intercellular communication
Parent category: receptor

Members (4):
1. F2R, F2RL1, F2RL2, F2RL3